Pathway: 2-deoxy-D-ribose 1-phosphate degradation
Organism: Glaesserella parasuis serovar 5 (strain SH0165) (Haemophilus parasuis)

Class: Carbohydrate degradation

Sub-pathway: D-glyceraldehyde 3-phosphate and acetaldehyde from 2-deoxy-alpha-D-ribose 1-phosphate
Step 2 of 2: Deoxyribose-phosphate aldolase, gene deoC (HAPS_1221), UniProt B8F671, EC 4.1.2.4
  2-deoxy-D-ribose 5-phosphate = D-glyceraldehyde 3-phosphate + acetaldehyde [RHEA:12821]
  Location: Cytoplasm
  Function: Catalyzes a reversible aldol reaction between acetaldehyde and D-glyceraldehyde 3-phosphate to generate 2-deoxy-D-ribose 5-phosphate.
  Evidence for the pathway: by sequence model
